(R)-pantothenate biosynthesis in Psychrobacter sp. (strain PRwf-1)

Class: Cofactor biosynthesis

Sub-pathway: (R)-pantoate from 3-methyl-2-oxobutanoate
Step 1 of 2: 3-methyl-2-oxobutanoate hydroxymethyltransferase, gene panB (PsycPRwf_2131), UniProt A5WHD0, EC 2.1.2.11
  (6R)-5,10-methylene-5,6,7,8-tetrahydrofolate + 3-methyl-2-oxobutanoate + H2O = 2-dehydropantoate + (6S)-5,6,7,8-tetrahydrofolate [RHEA:11824]
  Cofactors: Mg(2+)
  Location: Cytoplasm
  Function: Catalyzes the reversible reaction in which hydroxymethyl group from 5,10-methylenetetrahydrofolate is transferred onto alpha-ketoisovalerate to form ketopantoate.
  Evidence for the pathway: by sequence model

Sub-pathway: beta-alanine from L-aspartate
Step 1 of 1: Aspartate 1-decarboxylase, gene panD (PsycPRwf_2108), UniProt A5WHA7, EC 4.1.1.11
  L-aspartate + H(+) = beta-alanine + CO2 [RHEA:19497]
  Cofactors: pyruvate
  Location: Cytoplasm
  Evidence for the pathway: by sequence model

Sub-pathway: (R)-pantothenate from (R)-pantoate and beta-alanine
Step 1 of 1: Pantothenate synthetase, gene panC (PsycPRwf_2130), UniProt A5WHC9, EC 6.3.2.1
  (R)-pantoate + beta-alanine + ATP = (R)-pantothenate + AMP + diphosphate + H(+) [RHEA:10912]
  Location: Cytoplasm
  Evidence for the pathway: by sequence model
